PTPRA (protein tyrosine phosphatase, receptor type, A)
Signalling relations curated in SPIKE. Organism: Homo sapiens.

Interacts with: FYN (IP) [PMID 16713569]; PTPRA [PMID 15978577]; PTPRA [PMID 15978577]; GRB2 (IP) [PMID 16189514]; UVRAG (IP) [PMID 20562859]